TRHR: pathway-derived functional interactions
Reactome functional interaction network. Organism: Homo sapiens.

- TRHR is acted on by [catalysis, shared input] CYSLTR1, CYSLTR2.
- TRHR is acted on by [expression control] MYB.
- TRHR is functionally linked, without direction, to [same complex, shared input] GNA11, GNA14, GNA15, GNAQ, GNB1, GNG2, TRH.